canertinib
Type: chemical
Organism: Homo sapiens
Identifier: CHEBI:61399

Targets:
- canertinib (chemical) down-regulates EGFR by chemical inhibition. PMID 10753475, Other
- canertinib (chemical) down-regulates the activity of EGFR by chemical inhibition. PMID 22037378
- canertinib (chemical) down-regulates ERBB2 by chemical inhibition. Other
- canertinib (chemical) down-regulates the activity of ERBB2 by chemical inhibition. PMID 22037378
- canertinib (chemical) down-regulates the activity of KDR by chemical inhibition. PMID 22037378
- canertinib (chemical) down-regulates the activity of PDGFRA by chemical inhibition. PMID 22037378
- canertinib (chemical) down-regulates the activity of PDGFRB by chemical inhibition. PMID 22037378